An enzyme

Reaction
3-phosphonopyruvate = 2-phosphonoacetaldehyde + CO2

Reactions in KEGG
3-Phosphonopyruvate <=> Phosphonoacetaldehyde + CO2 (R04053)

Substrates
3-phosphonopyruvate

Products
2-phosphonoacetaldehyde; CO2

Pathways
Phosphonate and phosphinate metabolism (map00440)
Biosynthesis of various antibiotics (map00998)
Metabolic pathways (map01100)
Biosynthesis of secondary metabolites (map01110)
Microbial metabolism in diverse environments (map01120)

The enzyme described above: phosphonopyruvate decarboxylase
EC 4.1.1.82
Class: Lyases > Carbon-carbon lyases > Carboxy-lyases
Systematic name: 3-phosphonopyruvate carboxy-lyase (2-phosphonoacetaldehyde-forming)
Also called: 3-phosphonopyruvate carboxy-lyase

Comment
The enzyme catalyses a step in the biosynthetic pathway of 2-aminoethylphosphonate, a component of the capsular polysaccharide complex of Bacteroides fragilis. Requires thiamine diphosphate and Mg2+ as cofactors. The enzyme is activated by the divalent cations Mg2+, Ca2+ and Mn2+. Pyruvate and sulfopyruvate can also act as substrates, but more slowly. This enzyme drives the reaction catalysed by EC 5.4.2.9, phosphoenolpyruvate mutase, in the thermodynamically unfavourable direction of 3-phosphonopyruvate formation [2]. It is the initial step in all of the major biosynthetic pathways of phosphonate natural products [3].

Orthologs
phosphonopyruvate decarboxylase (K09459)

History
EC 4.1.1.82 created 2005

References
Zhang G et al. The phosphonopyruvate decarboxylase from Bacteroides fragilis. J Biol Chem 278:41302-8 (2003) PMID:12904299
Seidel HM and Knowles JR. Interaction of inhibitors with phosphoenolpyruvate mutase: implications for the reaction mechanism and the nature of the active site. Biochemistry 33:5641-6 (1994) PMID:8180189
Nakashita H et al. Studies on the biosynthesis of bialaphos. Biochemical mechanism of C-P bond formation: discovery of phosphonopyruvate decarboxylase which catalyzes the formation of phosphonoacetaldehyde from phosphonopyruvate. J Antibiot (Tokyo) 50:212-9 (1997) PMID:9127192
